asah2 (ZFIN:ZDB-GENE-041112-1)
GO-CAM causal activity model. Organism: Danio rerio.

Annotated activities:
- asah2 has N-acylsphingosine amidohydrolase activity [direct assay: PMID 15271994]
- asah2 acts causally upstream of or within ceramide metabolic process [direct assay: PMID 15271994]
Other statements:
- asah2 (located in Golgi membrane) [direct assay: PMID 15271994]
- asah2 (located in apical plasma membrane) [direct assay: PMID 15271994]
- asah2 (located in endoplasmic reticulum membrane) [direct assay: PMID 15271994]
- asah2 (located in plasma membrane) [direct assay: PMID 15271994]
- asah2 (located in plasma membrane) [sequence similarity: PMID 15271994]